Relations of Homo sapiens KBTBD8 in Comparative Toxicogenomics Database, through Pathway Commons
This database curates links between chemicals and genes. Its gene-to-gene pairs are inferred by rule, often only because both genes are linked to the same chemical, so the cited papers may not show a direct effect.

KBTBD8 has its expression controlled by NOG [PMID 27188386].
KBTBD8 is affected by 17beta-estradiol [PMID 31614463, 36828454]; 2,3,7,8-tetrachlorodibenzodioxine [PMID 20106945, 21570461, 21632981, 22298810, 32109520]; Arsenic [PMID 18414638]; Copper [PMID 20971185]; Lactic Acid [PMID 30851411]; Licochalcone B [PMID 33647349]; N(alpha)-methyl-L-tryptophan [PMID 31054353]; N-Nitrosopyrrolidine [PMID 32234424]; acrolein [PMID 32699268]; acrylamide [PMID 32763439]; aflatoxin B1 [PMID 27153756]; all-trans-retinoic acid [PMID 33167477]; alpha-pinene [PMID 32699268]; atrazine [PMID 22378314]; benzo[a]pyrene [PMID 19770486, 20106945, 21632981, 22316170]; benzo[a]pyrene diol epoxide I [PMID 20382639]; bisphenol A [PMID 24586524, 25181051, 29275510, 36232920, 36828454]; butanal [PMID 26079696]; chloropicrin [PMID 26352163]; cisplatin [PMID 27392435]; copper(II) oxide [PMID 22077320]; copper(II) sulfate [PMID 19549813]; cyclosporin A [PMID 25562108, 27989131]; dioxygen [PMID 26516004]; dorsomorphin [PMID 27188386].
KBTBD8 is affected by entinostat [PMID 26272509, 27188386]; folic acid [PMID 21867686, 24657277]; fulvestrant [PMID 31601247]; methotrexate [PMID 24657277]; methylisothiazolinone [PMID 31629900]; nickel atom [PMID 25583101]; ozone [PMID 32699268]; paracetamol [PMID 21420995, 33387578]; propanal [PMID 26079696]; quinolin-8-ol [PMID 21632981]; thimerosal [PMID 27188386]; tungsten molecular entity [PMID 28666766]; urethane [PMID 28818685]; valproic acid [PMID 23179753, 24383497, 25192806, 25979313, 26272509, 27188386 and 1 more]; volatile organic compound [PMID 32699268]; vorinostat [PMID 27188386]; zearalenone [PMID 36828454].